MCCA, methylcrotonoyl-CoA carboxylase subunit alpha (Arabidopsis thaliana)

Lipid-related gene in the LIPID MAPS Proteome Database (LMP010618). Gene ID 838362. UniProt Q42523.

Alternate names: methylcrotonoyl-CoA carboxylase subunit alpha
EC Number: 6.4.1.4
Summary: MCCA is the biotinylated subunit of the dimer MCCase, which is involved in leucine degradation. Both subunits are nuclear coded and the active enzyme is located in the mitochondrion.
Catalytic Activity: ATP + 3-methylcrotonoyl-CoA + HCO(3)(-) = ADP + phosphate + 3-methylglutaconyl-CoA.
Cofactor: Name=biotin; Xref=ChEBI:CHEBI:57586; Note=Biotin.;
Cofactor: Name=Mn(2+); Xref=ChEBI:CHEBI:29035; Evidence={ECO:0000250}; Note=Binds 2 manganese ions per subunit. {ECO:0000250};
Function: Biotin-attachment subunit of the 3-methylcrotonyl-CoA carboxylase, an enzyme that catalyzes the conversion of 3- methylcrotonyl-CoA to 3-methylglutaconyl-CoA, a critical step for leucine and isovaleric acid catabolism. {ECO:0000250}.
Pathway: Amino-acid degradation; L-leucine degradation; (S)-3- hydroxy-3-methylglutaryl-CoA from 3-isovaleryl-CoA: step 2/3.
Similarity: Contains 1 ATP-grasp domain. {ECO:0000255 PROSITE- ProRule:PRU00409}.
Similarity: Contains 1 biotin carboxylation domain. {ECO:0000305}.
Similarity: Contains 1 biotinyl-binding domain. {ECO:0000255 PROSITE-ProRule:PRU01066, ECO:0000305}.
Subcellular Location: Mitochondrion matrix.
Subunit: Probably a heterodimer composed of biotin-containing alpha subunits and beta subunits. {ECO:0000250}.
Tissue Specificity: In roots, cotyledons, leaves, flowers, ovaries, siliques and embryos. {ECO:0000269 PubMed:10681539}.
KEGG pathways: Metabolic pathways
Reactome pathways: Biotin transport and metabolism; Branched-chain amino acid catabolism
GO function: ATP binding (IEA); biotin carboxylase activity (IEA); cobalt ion binding (IDA); methylcrotonoyl-CoA carboxylase activity (IDA)
GO process: leucine catabolic process (IDA)
GO component: cytosolic ribosome (IDA); mitochondrion (IDA)
Domains: ATP-grasp fold; ATP-grasp fold, subdomain 1; ATP-grasp fold, subdomain 2; Biotin carboxylase, C-terminal; Biotin carboxylation domain; Biotin-binding site; Biotin/lipoyl attachment; Carbamoyl-phosphate synthase, large subunit, N-terminal; Carbamoyl-phosphate synthetase large subunit-like, ATP-binding domain; Pre-ATP-grasp domain; Rudiment single hybrid motif; Single hybrid motif